Class: enzyme

Ligands:
- compound 25 [PMID: 17935989] (inhibitor, inhibition; pKi 5.8; human; PMID 17935989)

Target: NIMA related kinase 3
Family: NIMA (never in mitosis gene a)- related kinase (NEK) family
Genes: human NEK3; mouse Nek3; rat Nek3